Epinephrine
Oncorhynchus keta, Comparative Toxicogenomics Database, MeSH D004837

Effects on cell and tissue processes:
- [manganese chloride co-treated with Epinephrine co-treated with ferric nitrilotriacetate] results in increased DNA modification, in Spermatozoa, Chromosomes, Mammalian (PMID 33012730)
- [[manganese chloride co-treated with Epinephrine co-treated with ferric nitrilotriacetate] results in increased DNA modification] which results in increased abundance of 8-Hydroxy-2'-Deoxyguanosine, in Spermatozoa, Chromosomes, Mammalian (PMID 33012730)
